Organism: Homo sapiens

Ligands in cell-cell communication lists:
1. CD47 (Leukocyte surface antigen CD47): listed by Cellinker (via LIANA), NicheNet v2

Receptor: SCN1B
Protein name: Sodium channel regulatory subunit beta-1